Organism: Homo sapiens
Type: enzyme
EC: 2.3.1.48, 2.3.1.-
Location: Nucleus
General function: Involved in chromatin binding
Specific function: Histone acetyltransferase which may be involved in transcriptional activation. May influence the function of ATM. As part of the MSL complex it is involved in acetylation of nucleosomal histone H4 producing specifically H4K16ac. As part of the NSL complex it may be involved in acetylation of nucleosomal histone H4 on several lysine residues. That activity is less specific than the one of the MSL complex.
Domains: MOZ_SAS; (PF01853)

Reactions:
Acetyl-CoA+[histone] = Coenzyme A+acetyl-[histone] (experimental data)

Associated metabolites:
Acetyl-CoA; Coenzyme A

Gene Ontology:
Biological process: histone H4-K16 acetylation; histone H4-K8 acetylation; histone H4-K5 acetylation; myeloid cell differentiation; transcription, DNA-dependent; positive regulation of transcription, DNA-dependent; negative regulation of transcription, DNA-dependent
Cellular component: MLL1 complex; kinetochore; MSL complex
Component: intracellular membrane-bounded organelle; membrane-bounded organelle; organelle; chromosomal part; chromatin; nucleus; intracellular organelle part; organelle part
Function: chromatin binding; transferase activity, transferring acyl groups other than amino-acyl groups; transferase activity, transferring acyl groups; transferase activity; catalytic activity; binding
Molecular function: methylated histone residue binding; histone acetyltransferase activity; transcription factor binding; metal ion binding
Process: organelle organization; cellular process; cellular component organization at cellular level; regulation of metabolic process; chromatin assembly or disassembly; regulation of transcription; regulation of gene expression; regulation of macromolecule metabolic process; regulation of biological process; biological regulation; chromatin organization; chromosome organization

References:
PMID 14702039, PMID 15489334, PMID 19608861, PMID 18691976, PMID 19413330, PMID 17974005, PMID 15498874, PMID 15923642, PMID 15960975, PMID 10786633, PMID 12397079, PMID 16227571

Protein: Histone acetyltransferase KAT8 (gene KAT8, UniProt Q9H7Z6, HMDBP09985, locus 16p11.2); also called MOZ, YBF2/SAS3, SAS2 and TIP60 protein 1, MYST-1, hMOF, Lysine acetyltransferase 8